A compound

## Properties
Formula: C21H25N3O2
Exact mass: 351.1947
Mol weight: 351.44

## Reactions
Dimethylallyl diphosphate + Brevianamide F <=> Diphosphate + this compound (R10456, EC 2.5.1.109)

Name of this compound: Deoxybrevianamide E
KEGG compound C20636

## Cross-references
CAS: 34610-68-9
PubChem: 172232360
